Cholinesterase Inhibitors
organism not stated, Comparative Toxicogenomics Database, MeSH D002800

Interactions in context:
- Cholinesterase Inhibitors inhibits the reaction [ACHE protein results in increased metabolism of and results in increased activity of APP protein] (PMID 20167211)
